MTCP1: innate immunity interactions
Curated in InnateDB. Organism: Homo sapiens.

- AKT2 interacts with MTCP1 (physical association). fluorescence polarization spectroscopy, PMID 15169787